Pathway figure: Toward Colorectal Cancer Biomarkers: The Role of Genetic Variation, Wnt Pathway, and Long Noncoding RNAs
Paper: Toward Colorectal Cancer Biomarkers: The Role of Genetic Variation, Wnt Pathway, and Long Noncoding RNAs. Amany I. Abdel-Motaleb, et al. OMICS.  May 2021;25(5):302-312. PMC8110006, F5
Candidate Homo sapiens genes, from OCR of the figure and alias matching: WIF1, HOTAIR, TGFBI, SFRP4, CRNDE, UCA1

Caption: Comparison of pathway outcomes between normal and cancer conditions. On the left (A) is a schematic of events when HOTAIR is expressed. When HOTAIR is expressed, WIF1 and CD82 are silenced; thus, the Wnt Pathway and metastatic pathways are active. In this case, when HOTAIR is expressed on the right (B), the SNPs in WIF1 and CD82 may be preventing HOTAIR from silencing. In normal cases when WIF1 and SFRP4 are expressed, they may bear competing with CRNDE and UCA1 to either inhibit or activate the WNT ligands. What is observed in the samples is that and CRNDE and UCA1 are activating the WNT ligands for the Wnt pathway to be active. In addition, CRNDE may be negatively regulating SFRP4, which may be a contributing factor to the inability of SFRP4 to inhibit the WNT ligands. The x's indicates this gene contains an SNP found in IGV. WIF1—WIF1-S1 (rs7301320); WNT5A—WNT5A-3 (rs669889); UCA1—UCA1-IV (rs7258210); SFRP4—SFRP4-M1 (rs1802073), SFRP4-3 (rs1052981), SFRP4-S1 (rs1132553), SFRP4-S2 (rs1132552); CD82—CD82-S1 (rs7107335), CD82-M1 (rs11541053).
